Cholesterol synthesis regulation by Cholesin and GPR146
GO-CAM causal activity model. Organism: Homo sapiens.
Gene products: CHLSN, GNAI1, GPR146, MAPK1, PRKACA, SREBF2

Steps, upstream to downstream:
1. hormone activity, enabled by CHLSN [direct assay: PMID 38503280]
   input: GPR146 [PMID 38503280]
   occurs in: extracellular region [PMID 38503280]
   part of: negative regulation of cholesterol biosynthetic process [PMID 38503280]
   directly positively regulates (+) step 2 (GPR146 G protein-coupled receptor activity) [direct assay: PMID 38503280]

2. G protein-coupled receptor activity, enabled by GPR146 [direct assay: PMID 38503280]
   input: GNAI1 [PMID 38503280]
   occurs in: plasma membrane [PMID 38503280]
   part of: adenylate cyclase-inhibiting G protein-coupled receptor signaling pathway (part of regulation of cholesterol biosynthetic process) [PMID 38503280]
   directly positively regulates (+) step 3 (GNAI1 G protein activity) [direct assay: PMID 38503280]

3. G protein activity, enabled by GNAI1 [direct assay: PMID 38503280]
   occurs in: cytoplasmic side of plasma membrane [PMID 17635935]
   part of: adenylate cyclase-inhibiting G protein-coupled receptor signaling pathway (part of positive regulation of cholesterol biosynthetic process) [PMID 38503280]
   indirectly negatively regulates (-) step 4 (PRKACA cAMP-dependent protein kinase activity) [direct assay: PMID 38503280]

4. cAMP-dependent protein kinase activity, enabled by PRKACA [direct assay: PMID 38503280]
   occurs in: cytoplasm [PMID 21085490]
   part of: adenylate cyclase-inhibiting G protein-coupled receptor signaling pathway (part of positive regulation of cholesterol biosynthetic process) [PMID 38503280]
   indirectly positively regulates (+) step 5 (MAPK1 MAP kinase activity) [direct assay: PMID 38503280]

5. MAP kinase activity, enabled by MAPK1 [direct assay: PMID 38503280]
   input: SREBF2 [PMID 38503280]
   occurs in: cytoplasm [PMID 32721402]
   part of: positive regulation of cholesterol biosynthetic process [PMID 38503280]
   directly positively regulates (+) step 6 (SREBF2 DNA-binding transcription factor activity, RNA polymerase II-specific) [direct assay: PMID 38503280]

6. DNA-binding transcription factor activity, RNA polymerase II-specific, enabled by SREBF2 [direct assay: PMID 38503280]
   occurs in: nucleus [PMID 12941800]
   part of: positive regulation of cholesterol biosynthetic process [PMID 38503280]